Organism: Homo sapiens
Type: enzyme
EC: 3.4.19.12
Location: Nucleus; Nucleus; Cytoplasm; PML body
General function: Involved in ubiquitin thiolesterase activity
Specific function: Hydrolase that deubiquitinates target proteins such as FOXO4, TP53, MDM2, PTEN and DAXX. Together with DAXX, prevents MDM2 self-ubiquitination and enhances the E3 ligase activity of MDM2 towards TP53, thereby promoting TP53 ubiquitination and proteasomal degradation. Deubiquitinates TP53 and MDM2 and strongly stabilizes TP53 even in the presence of excess MDM2, and also induces TP53-dependent cell growth repression and apoptosis. Deubiquitination of FOXO4 in presence of hydrogen peroxide is not dependent on TP53 and inhibits FOXO4-induced transcriptional activity. In association with DAXX, is involved in the deubiquitination and translocation of PTEN from the nucleus to the cytoplasm, both processes that are counteracted by PML. Involved in cell proliferation during early embryonic development. Contributes to the overall stabilization and trans-activation capability of the herpesvirus 1 trans-acting transcriptional protein ICP0/VMW110 during HSV-1 infection
Domains: UCH (PF00443), MATH (PF00917)

Associated metabolites
Water

Gene Ontology
Function: ubiquitin thiolesterase activity; thiolester hydrolase activity; hydrolase activity; catalytic activity; hydrolase activity, acting on ester bonds
Process: metabolic process; catabolic process; macromolecule catabolic process; cellular macromolecule catabolic process; modification-dependent macromolecule catabolic process; modification-dependent protein catabolic process; ubiquitin-dependent protein catabolic process

References
PMID 19608861, PMID 18669648, PMID 19690332, PMID 15302935, PMID 19413330, PMID 15616553, PMID 18716620, PMID 18566590, PMID 15053880, PMID 16845383, PMID 18768758, PMID 16402859, PMID 16474402, PMID 12507430, PMID 16964248, PMID 9034339, PMID 9130697, PMID 12093161, PMID 11923872, PMID 14506283, PMID 16160161, PMID 17651432, PMID 18590780, PMID 20153724, PMID 15808506

Protein: Ubiquitin carboxyl-terminal hydrolase 7 (gene USP7, UniProt Q93009, HMDBP10124, locus 16p13.3); also called Deubiquitinating enzyme 7, Herpesvirus-associated ubiquitin-specific protease, Ubiquitin thioesterase 7, Ubiquitin-specific-processing protease 7